Bose2011 - Noise-assisted interactions of tumor and immune cells (BioModels BIOMD0000000894)

Organism: Homo sapiens
Publication: PMID 21929038, doi:10.1103/PhysRevE.79.051903
Annotated as: NCIT:C48686

Noise-assisted interactions of tumor and immune cells. Bose T1, Trimper S. Author information
Abstract
We consider a three-state model comprising tumor cells, effector cells, and tumor-detecting cells under the influence of noises. It is demonstrated that inevitable stochastic forces existing in all three cell species are able to suppress tumor cell growth completely. Whereas the deterministic model does not reveal a stable tumor-free state, the auto-correlated noise combined with cross-correlation functions can either lead to tumor-dormant states, tumor progression, as well as to an elimination of tumor cells. The auto-correlation function exhibits a finite correlation time τ, while the cross-correlation functions shows a white-noise behavior. The evolution of each of the three kinds of cells leads to a multiplicative noise coupling. The model is investigated by means of a multivariate Fokker-Planck equation for small τ. The different behavior of the system is, above all, determined by the variation of the correlation time and the strength of the cross-correlation between tumor and tumor-detecting cells. The theoretical model is based on a biological background discussed in detail, and the results are tested using realistic parameters from experimental observations.

Compartments: compartment (size 1)

Species
- x: initial 1e-06; NCIT:C12922
- y: initial 0.01; NCIT:C28241
- z: initial 0; NCIT:C12535

Reactions
1. Formation of tumor system: (nothing) => x
   modifier: z (raises the rate)
   rate = compartment * Function_for_formation_of_tumor_system(R, Dx, tau, Dz, x, z)
   NCIT:C25513
2. Removal of tumor system: x => (nothing)
   modifier: y (raises the rate)
   rate = compartment * Function_for_removal_of_tumor_system(x, y)
   NCIT:C64914
3. Formation of effector cell against tumor cell: (nothing) => y
   modifier: z (raises the rate)
   rate = compartment * Function_for_Formation_of_effector_cell_against_tumor_cell(y, z)
   NCIT:C25513
4. Removal of effector cell functioning against tumor cell: y => (nothing)
   rate = compartment * Function_for_Removal_of_effector_cell_functioning_against_tumor_cell(p, Dy, y)
   NCIT:C64914
5. Formation of tumor detecting cell: (nothing) => z
   modifier: x (raises the rate)
   rate = compartment * Function_for_formation_of_tumor_detecting_cell(R, Dx, tau, Dz, x)
   NCIT:C25513
6. Removal of tumor detecting cell: z => (nothing)
   rate = compartment * Function_for_removal_of_tumor_detecting_cell(mu, R, Dx, tau, Dz, z)
   NCIT:C64914

Functions
- Function_for_formation_of_tumor_system(R, Dx, tau, Dz, x, z) = (1 + R * (1 - Dx * tau) + 0.5 * Dx * Dz * tau) * x + Dx * (1 + R * tau) * z
- Function_for_Formation_of_effector_cell_against_tumor_cell(y, z) = y * z
- Function_for_removal_of_tumor_detecting_cell(mu, R, Dx, tau, Dz, z) = (mu - (R * (1 + Dx * tau) + Dx * (1 + 0.5 * Dz * tau))) * z
- Function_for_Removal_of_effector_cell_functioning_against_tumor_cell(p, Dy, y) = (p - Dy) * y
- Function_for_removal_of_tumor_system(x, y) = x * x + x * y
- Function_for_formation_of_tumor_detecting_cell(R, Dx, tau, Dz, x) = (R * (1 - Dx * tau) + Dx * Dz * tau) * x

Parameters
t = 1; tau = 0.3; R = 1; Dx = 2.1; Dy = 0.01; Dz = 1.2; p = 0.06; mu = 20